Pathway figure: Dual role of damps in ferroptosis-mediated tumor immunity
Paper: Ferroptosis as a therapeutic target in cancer: mechanisms, immune interactions, and emerging strategies. Bufu Tang, et al. Mol Cancer. 2026;25(NA). PMC13195957, F5
Possible Homo sapiens genes, matched automatically to the figure's text: CGAS, YTHDF3-DT, PIR, GPX4, TF, ROR1, HMGB1, IRF3, TBK1, ACSL4, TLR2

Caption: The dual role of damps in ferroptosis-mediated tumor immunity. This figure illustrates the dual immunomodulatory roles of DAMPs released during ferroptosis in the tumor microenvironment. On the pro-immunogenic side, DAMPs such as HMGB1 and calreticulin activate the cGAS/STING pathway and promote antigen presentation, M1 macrophage polarization, and CD8⁺ T cell activation. SAPE-OOH is recognized by TLR2 on macrophages, enhancing phagocytosis of ferroptotic cells. In contrast, under certain conditions, DAMPs such as 8-OHG activate STING signaling and promote M2 polarization, contributing to tumor progression. Tumor-intrinsic pathways also modulate ferroptosis and immune evasion, including TGF-β signaling activated by lncRNA YTHDF3-DT in LUAD and ANO1 in gastrointestinal tumors. Meanwhile, IFN-γ released by CAR-T cells enhances ACSL4 expression and ferroptosis sensitivity, offering a synergistic therapeutic opportunity
